An enzyme

## Reaction
- S-methyl-L-methionine + L-homocysteine = 2 L-methionine

## Reactions in KEGG
- S-Adenosyl-L-methionine + L-Homocysteine <=> S-Adenosyl-L-homocysteine + L-Methionine (R00650)
- S-Methyl-L-methionine + L-Homocysteine <=> 2 L-Methionine (R11063)

## Substrates
- S-methyl-L-methionine; L-homocysteine

## Products
- L-methionine

## Pathways
- Cysteine and methionine metabolism (map00270)
- One carbon pool by folate (map00670)
- Metabolic pathways (map01100)
- Biosynthesis of secondary metabolites (map01110)

Name of this enzyme: homocysteine S-methyltransferase
EC 2.1.1.10
Class: Transferases > Transferring one-carbon groups > Methyltransferases
Systematic name: S-methyl-L-methionine:L-homocysteine S-methyltransferase
Also called: S-adenosylmethionine homocysteine transmethylase; S-methylmethionine homocysteine transmethylase; adenosylmethionine transmethylase; methylmethionine:homocysteine methyltransferase; adenosylmethionine:homocysteine methyltransferase; homocysteine methylase; homocysteine methyltransferase; homocysteine transmethylase; L-homocysteine S-methyltransferase; S-adenosyl-L-methionine:L-homocysteine methyltransferase; S-adenosylmethionine-homocysteine transmethylase; S-adenosylmethionine:homocysteine methyltransferase

## Comment
- The enzyme uses S-adenosyl-L-methionine as methyl donor less actively than S-methyl-L-methionine.

## Orthologs
- homocysteine S-methyltransferase (mmuM, BHMT2, K00547): human BHMT2; budding yeast MHT1, SAM4; Arabidopsis HMT3, HMT-1, HMT2; E. coli mmuM

## History
- EC 2.1.1.10 created 1965, modified 2010

## References
- Balish E and Shapiro SK. Methionine biosynthesis in Escherichia coli: induction and repression of methylmethionine(or adenosylmethionine):homocysteine methyltransferase. Arch Biochem Biophys 119:62-8 (1967) PMID:4861151
- SHAPIRO SK. Adenosylmethioninehomocysteine transmethylase. Biochim Biophys Acta 29:405-9 (1958) PMID:13572358
- SHAPIRO SK and YPHANTIS DA. Assay of S-methylmethionine and S-adenosylmethionine homocysteine transmethylases. Biochim Biophys Acta 36:241-4 (1959) PMID:14445542
- Mudd SH and Datko AH. The S-Methylmethionine Cycle in Lemna paucicostata. Plant Physiol 93:623-630 (1990) PMID:16667513
- Ranocha P et al. The S-methylmethionine cycle in angiosperms: ubiquity, antiquity and activity. Plant J 25:575-84 (2001) PMID:11309147
- Ranocha P et al. Characterization and functional expression of cDNAs encoding methionine-sensitive and -insensitive homocysteine S-methyltransferases from Arabidopsis. J Biol Chem 275:15962-8 (2000) PMID:10747987
- Grue-Sorensen G et al. Diastereospecific, enzymically catalysed transmethylation from S-methyl-L-methionine to L-homocysteine, a naturally occurring process. J Chem Soc Perkin Trans 1 1091-1097 (1984)
